ALDH1A1 (Homo sapiens): relations recorded in KEGG
The pairs below are inferred automatically from reactions and complexes. Any citations are for those, not for the pair itself.

ALDH1A1 catalyses a step that follows the step catalysed by AOC1 [PMID 2071588, 8920635, 9653080, 9884322, 9924972, 10344773 and 4 more]; CAT; DDO; SUOX.
ALDH1A1 catalyses a step that precedes the step catalysed by GPX6.